Equation: a 5'-acylphosphoadenosine + H2O = a carboxylate + AMP + 2 H(+)
Left side:
- a 5'-acylphosphoadenosine [5'-acylphosphoadenosine(1−)]: CHEBI:60043; formula C11H12N5O8PR, charge -1; SMILES *C(=O)OP(=O)([O-])OC[C@H]1O[C@@H](n2cnc3c(N)ncnc32)[C@H](O)[C@@H]1O
- H2O [water]: CHEBI:15377; formula H2O, charge 0; SMILES O
Right side:
- a carboxylate [carboxylic acid anion]: CHEBI:29067; formula CO2R, charge -1; SMILES [1*]C(=O)[O-]
- AMP [adenosine 5'-monophosphate(2−)]: CHEBI:456215; formula C10H12N5O7P, charge -2; SMILES Nc1ncnc2c1ncn2[C@@H]1O[C@H](COP(=O)([O-])[O-])[C@@H](O)[C@H]1O
- 2 x H(+) [hydron]: CHEBI:15378; formula H, charge 1; SMILES [H+]
Reaction SMILES (left to right): *C(=O)OP(=O)([O-])OC[C@H]1O[C@@H](N2C=NC3=C2N=CN=C3N)[C@H](O)[C@@H]1O.[H]O[H]>>[1*]C(=O)[O-].NC1=NC=NC2=C1N=CN2[C@@H]1O[C@H](COP(=O)([O-])[O-])[C@@H](O)[C@H]1O.[H+].[H+]
Status: approved, chemically balanced.

Literature: PMID:13651188

Enzyme classification: EC 3.6.1.20, 5'-acylphosphoadenosine hydrolase
Gene Ontology function: GO:0047586 5'-acylphosphoadenosine hydrolase activity
Cross-references: MetaCyc 5-ACYLPHOSPHOADENOSINE-HYDROLASE-RXN; KEGG R00542
Rhea entry RHEA:16837.
